Kinetic measurements of one enzymatic reaction
Rattus norvegicus: omega-amidase (EC 3.5.1.3).
  - forward direction; rate law Michaelis-Menten; pH 8, 30 °C; concentration(unknown compound) 0.04 mg/ml, concentration(Hydroxylamine) 0.02 M, Km(Methylsuccinate) 0.008 M, Vmax 3.5e-05 mol s^-1 g^-1

Reaction: Hydroxylamine + Methylsuccinate <-> Methanol + Succinylhydroxamate (SABIO-RK)